# Threonate
KEGG compound C01620
Also called: L-Threonate; (2R,3S)-2,3,4-Trihydroxybutanoic acid

Properties:
* Formula: C4H8O5
* Exact mass: 136.0372
* Mol weight: 136.10

Reactions:
* Ascorbate + Oxygen + H2O <=> Threonate + Oxalate (R00646)
* Threonate + NAD+ <=> 3-Dehydro-L-threonate + NADH + H+ (R03733, EC 1.1.1.129)

Pathways:
* Ascorbate and aldarate metabolism (map00053)
* Metabolic pathways (map01100)

Cross-references:
* CAS: 7306-96-9
* PubChem: 4772
* ChEBI: 15908 49060
* PDB-CCD: LTH[PDBj]
* J-GLOBAL: J660.315G
